# Dibenzepin
KEGG drug group DG00933

[Class]
Neuropsychiatric agent
DG01730  Non-selective monoamine reuptake inhibitor
DG01728  Tricyclic antidepressant

[Members]
D07812  Dibenzepin (INN)
D01314  Dibenzepin hydrochloride (JAN/USAN)

[Comment]
ATC code: N06AA08
